sknR regulon
Bacillus subtilis 168, SubtiWiki

transcriptional repressor (Xre family)

Regulator gene: skin element; transcriptional repressor of yqaF-yqaN operon (Xre family)
Function: control of prophage gene expression
Locus: BSU_26350

Repressed targets (11):
Operon yqaF-yqdA-yqaG-yqaH-yqaI-yqaJ-yqaK-yqaL-yqaM-yqzO-yqaN
  - yqaF (BSU_26340), unknown
  - yqdA (BSU_26330), unknown
  - yqaG (BSU_26320), unknown
  - yqaH (BSU_26310), antagonist of [a protein]
  - yqaI (BSU_26300), unknown
  - yqaJ (BSU_26290), unknown
  - yqaK (BSU_26280), recombination protein
  - yqaL (BSU_26270), unknown
  - yqaM (BSU_26260), unknown
  - yqzO (BSU_26259), unknown
  - yqaN (BSU_26250), unknown
